Protein complexes predicted from mass spectrometry experiments, hu.MAP 3.0, confidence level 1 of 6 (1 is the highest)
Organism: Homo sapiens
Each line gives the genes, then the name.

TOX, TOX2 -> Complex 01360.1
LEFTY2, LEFTY1 -> Complex 01361.1
PLCG2, SLC35A2 -> Complex 01362.1
FCN3, KIRREL1 -> Complex 01363.1
HPGD, MX1, CHI3L2, RMP24, TPRG1 -> Complex 01364.1
TFAP2A, TFAP2D, TFAP2B, TFAP2C, TMOD2 -> Complex 01365.1
ATP1A1, SEC61B -> Complex 01366.1
A6NMB1, SIGLEC10 -> Complex 01367.1
HSD11B1, SURF1 -> Complex 01368.1
FRYL, FRY, PANK2 -> Complex 01369.1
VSX2, USP33, USP20 -> Complex 01370.1
RPUSD3, ACOT4, MTERF3, NGRN -> Complex 01371.1
NDUFB6, NDUFA8, NDUFA12 -> Complex 01372.1
KCNG4, KCNB2, KCNF1 -> Complex 01373.1
HTRA4, OTUD4 -> Complex 01374.1
ASPH, STEAP3 -> Complex 01375.1
FCGR2A, FCGR2C, MTTP -> Complex 01376.1
CRY2, FBXL3 -> Complex 01377.1
FRMD3, C15orf61 -> Complex 01378.1
NAPRT, KYAT3, CIART, RBP7 -> Complex 01379.1
TMEM129, KCNA2, SLC12A5 -> Complex 01380.1
LCMT2, ETHE1, LAP3, FGL1, PHLDB1, TBC1D10A, PRR12 -> Complex 01381.1
ZNF746, ZNF783, ZNF398, ZNF212, ZNF777 -> Complex 01382.1
MYC, FOXR2 -> Complex 01383.1
IL15, IL15RA -> Complex 01384.1
ELFN1, ELFN2 -> Complex 01385.1
EYA2, EYA3, SIX2 -> Complex 01386.1
ZBTB43, ZIC2, HOXC9, RAI1, NAGK -> Complex 01387.1
MYH7B, AP4M1, AP4E1, AP4S1, AP4B1 -> Complex 01388.1
CEP76, MAP10, RPS6KB2 -> Complex 01389.1
TET3, P78358, NUP62CL -> Complex 01390.1
DEFA6, ZFPM1 -> Complex 01391.1
NRAS, SERINC2, FKRP, RAB21 -> Complex 01392.1
MTMR9, MTMR7, MTMR6 -> Complex 01393.1
EDRF1, ARMC1, HSPBP1 -> Complex 01394.1
FRYL, FRY -> Complex 01395.1
GYG2, STBD1, PPP1R3D, PYGL, PYGB, AGL, GYS2, PPP1R3F, PPP1R3B, PPP1R3C -> Complex 01396.1
RTN4RL2, ETNPPL, LIPG -> Complex 01397.1
MEIOC, POLQ, SMTN, CEP70, TRIM52, NYNRIN, INVS -> Complex 01398.1
ZNF316, ZNF324, ZNF45, ZNF92, ZNF169, ZYG11A, RBAK -> Complex 01399.1
